Prognostic and immune infiltration signatures of proteasome 26S subunit, non-ATPase (PSMD) family genes in breast cancer patients
Prognostic and immune infiltration signatures of proteasome 26S subunit, non-ATPase (PSMD) family genes in breast cancer patients. Do Thi Minh Xuan, et al. Aging (Albany NY). 2021 Nov 30;13(22):24882-24913. PMC8660617, F13

Cell cycle-related networks correlated with the 26S proteasome delta subunit, non-ATPase 10 (PSMD10) family gene in breast cancer (BRCA). MetaCore pathway analysis of biological processes revealed that pathways related to "Immune response_Antigen presentation by MHC class II" were significantly associated with BRCA development.

Automatic matches of the figure's words to Homo sapiens gene names (unchecked): XBP1, GIP, ATR, ATM, IL33, BCR, PC, LAMP2, CAT, TAL1, RHO, TH, CD4
